RHEA:74291: Kdo2-lipid A phosphotransferase

Enzyme classification: EC 2.7.4.29, Kdo2-lipid A phosphotransferase
Equation: an alpha-Kdo-(2->4)-alpha-Kdo-(2->6)-lipid A + di-trans,octa-cis-undecaprenyl diphosphate = an alpha-D-Kdo-(2->4)-alpha-D-Kdo-(2->6)-lipid A 1-diphosphate + di-trans,octa-cis-undecaprenyl phosphate
Left side:
- an alpha-Kdo-(2->4)-alpha-Kdo-(2->6)-lipid A [an α-Kdo-(2→4)-α-Kdo-(2→6)-lipid A(6−)]: CHEBI:176431; formula C42H54N2O39P2R6, charge -6; SMILES *C(=O)O[C@H](*)CC(=O)N[C@H]1[C@H](OC[C@H]2O[C@H](OP(=O)([O-])[O-])[C@H](NC(=O)C[C@@H](*)O)[C@@H](OC(=O)C[C@@H](*)O)[C@@H]2O)O[C@H](CO[C@]2(C(=O)[O-])C[C@@H](O[C@]3(C(=O)[O-])C[C@@H](O)[C@@H](O)[C@@H]([C@H](O)CO)O3)[C@@H](O)[C@@H]([C@H](O)CO)O2)[C@@H](OP(=O)([O-])[O-])[C@@H]1OC(=O)C[C@@H](*)OC(*)=O
- di-trans,octa-cis-undecaprenyl diphosphate [ditrans,polycis-undecaprenyl diphosphate(3−)]: CHEBI:58405; formula C55H89O7P2, charge -3; SMILES CC(C)=CCC/C(C)=C/CC/C(C)=C/CC/C(C)=C\CC/C(C)=C\CC/C(C)=C\CC/C(C)=C\CC/C(C)=C\CC/C(C)=C\CC/C(C)=C\CC/C(C)=C\COP(=O)([O-])OP(=O)([O-])[O-]
Right side:
- an alpha-D-Kdo-(2->4)-alpha-D-Kdo-(2->6)-lipid A 1-diphosphate [an α-D-Kdo-(2→4)-α-D-Kdo-(2→6)-lipid A 1-diphosphate(7−)]: CHEBI:193150; formula C42H54N2O42P3R6, charge -7; SMILES *C(=O)O[C@H](*)CC(=O)N[C@H]1[C@H](OC[C@H]2O[C@H](OP(=O)([O-])OP(=O)([O-])[O-])[C@H](NC(=O)C[C@@H](*)O)[C@@H](OC(=O)C[C@@H](*)O)[C@@H]2O)O[C@H](CO[C@]2(C(=O)[O-])C[C@@H](O[C@]3(C(=O)[O-])C[C@@H](O)[C@@H](O)[C@@H]([C@H](O)CO)O3)[C@@H](O)[C@@H]([C@H](O)CO)O2)[C@@H](OP(=O)([O-])[O-])[C@@H]1OC(=O)C[C@@H](*)OC(*)=O
- di-trans,octa-cis-undecaprenyl phosphate [ditrans,polycis-undecaprenyl phosphate(2−)]: CHEBI:60392; formula C55H89O4P, charge -2; SMILES CC(C)=CCC/C(C)=C/CC/C(C)=C/CC/C(C)=C\CC/C(C)=C\CC/C(C)=C\CC/C(C)=C\CC/C(C)=C\CC/C(C)=C\CC/C(C)=C\CC/C(C)=C\COP(=O)([O-])[O-]
Reaction SMILES (left to right): *C(=O)O[C@H](*)CC(=O)N[C@H]1[C@H](OC[C@H]2O[C@H](OP(=O)([O-])[O-])[C@H](NC(=O)C[C@@H](*)O)[C@@H](OC(=O)C[C@@H](*)O)[C@@H]2O)O[C@H](CO[C@]2(C(=O)[O-])C[C@@H](O[C@]3(C(=O)[O-])C[C@@H](O)[C@@H](O)[C@@H]([C@H](O)CO)O3)[C@@H](O)[C@@H]([C@H](O)CO)O2)[C@@H](OP(=O)([O-])[O-])[C@@H]1OC(=O)C[C@@H](*)OC(*)=O.CC(C)=CCC/C(C)=C/CC/C(C)=C/CC/C(C)=C\CC/C(C)=C\CC/C(C)=C\CC/C(C)=C\CC/C(C)=C\CC/C(C)=C\CC/C(C)=C\CC/C(C)=C\COP(=O)([O-])OP(=O)([O-])[O-]>>*C(=O)O[C@H](*)CC(=O)N[C@H]1[C@H](OC[C@H]2O[C@H](OP(=O)([O-])OP(=O)([O-])[O-])[C@H](NC(=O)C[C@@H](*)O)[C@@H](OC(=O)C[C@@H](*)O)[C@@H]2O)O[C@H](CO[C@]2(C(=O)[O-])C[C@@H](O[C@]3(C(=O)[O-])C[C@@H](O)[C@@H](O)[C@@H]([C@H](O)CO)O3)[C@@H](O)[C@@H]([C@H](O)CO)O2)[C@@H](OP(=O)([O-])[O-])[C@@H]1OC(=O)C[C@@H](*)OC(*)=O.CC(C)=CCC/C(C)=C/CC/C(C)=C/CC/C(C)=C\CC/C(C)=C\CC/C(C)=C\CC/C(C)=C\CC/C(C)=C\CC/C(C)=C\CC/C(C)=C\CC/C(C)=C\COP(=O)([O-])[O-]
Status: approved, chemically balanced.
General form of 1 reaction(s):
- di-trans,octa-cis-undecaprenyl diphosphate + alpha-Kdo-(2->4)-alpha-Kdo-(2->6)-lipid A (E. coli) = (Kdo)2-lipid A 1-diphosphate + di-trans,octa-cis-undecaprenyl phosphate (RHEA:45468)

Literature: PMID:18047581, PMID:20384697
